Corynebacterium tuberculostearicum strain DSM 44922 (BioModels MODEL2407310001): Lysine biosynthesis
Organism: Corynebacterium tuberculostearicum
8 reactions and 11 genes.
The model assigns no subsystems; reactions are grouped by the KEGG pathway of their KEGG reaction, so a group may be only a fragment of its pathway.

1. Aspartate-semialdehyde dehydrogenase (ASAD), EC 1.2.1.11
   L-Aspartate 4-semialdehyde + NADP+ + Phosphate <=> 4-Phospho-L-aspartate + H+ + NADPH  (cytosol)
   Genes: WP_005327109.1
   Rhea 24284, 24285; KEGG R02291; MetaNetX MNXR96039

2. Aspartate kinase (ASPK), EC 2.7.2.4
   L-Aspartate + ATP <=> 4-Phospho-L-aspartate + ADP  (cytosol)
   Genes: WP_179387282.1
   Rhea 23776, 23777; KEGG R00480; MetaNetX MNXR96085

3. Succinyl-diaminopimelate desuccinylase (SDPDS), EC 3.5.1.18
   H2O + N-Succinyl-LL-2,6-diaminoheptanedioate => LL-2,6-Diaminoheptanedioate + Succinate  (cytosol)
   Genes: WP_179386324.1 or WP_179387221.1
   Rhea 22608, 22609; KEGG R02734; MetaNetX MNXR104300

4. Diaminopimelate epimerase (DAPE), EC 5.1.1.7
   LL-2,6-Diaminoheptanedioate <=> Meso-2,6-Diaminoheptanedioate  (cytosol)
   Genes: WP_179386614.1
   Rhea 15393, 15394; KEGG R02735; MetaNetX MNXR97143

5. Diaminopimelate decarboxylase (DAPDC), EC 4.1.1.20
   Meso-2,6-Diaminoheptanedioate + H+ => CO2 + L-Lysine  (cytosol)
   Genes: WP_179386364.1 or WP_179387362.1
   Rhea 15101, 15102; KEGG R00451; MetaNetX MNXR97141

6. Succinyldiaminopimelate transaminase (SDPTA), EC 2.6.1.17
   2-Oxoglutarate + N-Succinyl-LL-2,6-diaminoheptanedioate <=> L-Glutamate + N-Succinyl-2-L-amino-6-oxoheptanedioate  (cytosol)
   Genes: WP_179386320.1 or WP_179386457.1
   Rhea 11960, 11961; KEGG R04475; MetaNetX MNXR104301

7. Tetrahydrodipicolinate succinylase (THDPS), EC 2.3.1.117
   H2O + Succinyl-CoA + 2,3,4,5-Tetrahydrodipicolinate => CoA + N-Succinyl-2-L-amino-6-oxoheptanedioate  (cytosol)
   Genes: WP_150851324.1
   Rhea 17325, 17326; KEGG R04365; MetaNetX MNXR104806

8. Homoserine dehydrogenase (NADPH) (HSDy), EC 1.1.1.3
   L-Aspartate 4-semialdehyde + H+ + NADPH => L-Homoserine + NADP+  (cytosol)
   Genes: WP_005323406.1
   Rhea 15761, 15762; KEGG R01775; MetaNetX MNXR100734